phenylacetic acid
Rattus norvegicus, Comparative Toxicogenomics Database, MeSH C025136

Interactions in context:
- Fluvastatin inhibits the reaction [PON1 protein results in increased hydrolysis of phenylacetic acid] (PMID 14668577)
- PON1 protein results in increased hydrolysis of phenylacetic acid (PMID 14668577, 16052486)
- phenylacetic acid promotes the reaction [SLC22A7 protein results in increased export of Orotic Acid] (PMID 22981274)

Effects on cell and tissue processes:
- [Indomethacin affects carboxylic acid metabolic process] which results in decreased abundance of phenylacetic acid, in Urine (PMID 36868495)
